Pathway figure: B-vitamin interplay in planta
Paper: Toward Eradication of B-Vitamin Deficiencies: Considerations for Crop Biofortification. Simon Strobbe, et al. Front Plant Sci. 2018;9:443. PMC5897740, F6

Caption: B-vitamin interplay in planta. Different interactions of vitamin B1 [via thiamin pyrophosphate (TPP) functioning], B6 [via pyridoxal phosphate (PLP) functioning] and B9 (folates) are schematically displayed. Well-established links are indicated in black, potential interactions are indicated in blue. TCA, tricarboxylic acid cycle; PPP, pentose phosphate pathway; G3P, glyceraldehyde 3-phosphate; R5P, ribose 5′-phosphate; SAM, S-adenosylmethionine; AIR, 5-aminoimidazole ribonucleotide; NADPH, nicotinamide adenine dinucleotide phosphate.
